MNXR191995: Methylthioadenosine nucleosidase

Reaction: S-methyl-5'-thioadenosine (MNXM1101977) + H2O (WATER) = adenine (MNXM168) + 5-(methylsulfanyl)-D-ribose (MNXM729972)
Mass and charge balanced.
Compounds:
- S-methyl-5'-thioadenosine (MNXM1101977; chebi:17509), C11H15N5O3S, charge 0, SMILES CSC[C@H]1O[C@@H](N2C=NC3=C2N=CN=C3N)[C@H](O)[C@@H]1O
- H2O (WATER; mnx:WATER), H2O, charge 0, SMILES [H]O[H]
- adenine (MNXM168; chebi:16708), C5H5N5, charge 0, SMILES NC1=C2N=CNC2=NC=N1
- 5-(methylsulfanyl)-D-ribose (MNXM729972; chebi:78440), C6H12O4S, charge 0, SMILES CSC[C@H]1OC(O)[C@H](O)[C@@H]1O
EC numbers: 3.2.2.16 (methylthioadenosine nucleosidase); 3.2.2.9 (adenosylhomocysteine nucleosidase)

The same reaction in each source database:
- BiGG MTAN (Methylthioadenosine nucleosidase): 5-Methylthio-D-ribose + Adenine = 5-Methylthioadenosine + H2O H2O
- BiGG MTAN_m (Methylthioadenosine nucleosidase - adenosylhomocysteine nucleosidase): Adenine + 5-Methylthio-D-ribose = H2O H2O + 5-Methylthioadenosine
- KEGG R01401 (methylthioadenosine methylthioribohydrolase): 5'-Methylthioadenosine + H2O <=> Adenine + 5-Methylthio-D-ribose
- MetaCyc METHYLTHIOADENOSINE-NUCLEOSIDASE-RXN: S-methyl-5'-thioadenosine + H2O => 5-(methylsulfanyl)-D-ribose + adenine
- Rhea 13617: S-methyl-5'-thioadenosine + H2O = 5-(methylsulfanyl)-D-ribose + adenine
- ModelSEED rxn01021 (Methylthioadenosine methylthioribohydrolase; 5'-methylthioadenosine nucleosidase; MTA nucleosidase; MeSAdo nucleosidase; R01401; S-methyl-5'-thioadenosine adeninehyrolase; methylthioadenosine methylthioribohydrolase; methylthioadenosine nucleosidase; methylthioadenosinenucleosidase): H2O + 5-Methylthioadenosine = Adenine + 5-Methylthio-D-ribose
- ModelSEED rxn30734 (METHYLTHIOADENOSINE-NUCLEOSIDASE-RXN; 5'-methylthioadenosine nucleosidase; MTA nucleosidase; MeSAdo nucleosidase; Methylthioadenosine methylthioribohydrolase; S-methyl-5'-thioadenosine adeninehyrolase; methylthioadenosine methylthioribohydrolase; methylthioadenosine nucleosidase; methylthioadenosinenucleosidase; reac_499): H2O + 5-Methylthioadenosine = Adenine + 5-Methylthio-D-ribose
- VMH MTAN: Water + 5-Methylthioadenosine => Adenine + 5-Methylthio-D-ribose
